MNXR195445: Glycolate oxidase

Reaction: menaquinol-8 + glyoxylate = menaquinone-8 + glycolate
Mass and charge balanced.
Compounds:
- menaquinol-8 (MNXM1368770; chebi:61684), C51H74O2, charge 0, SMILES CC(C)=CCC/C(C)=C/CC/C(C)=C/CC/C(C)=C/CC/C(C)=C/CC/C(C)=C/CC/C(C)=C/CC/C(C)=C/CC1=C(C)C(O)=C2C=CC=CC2=C1O
- glyoxylate (MNXM69; chebi:36655), C2HO3, charge -1, SMILES O=CC(=O)[O-]
- menaquinone-8 (MNXM1370054; chebi:44027), C51H72O2, charge 0, SMILES CC(C)=CCC/C(C)=C/CC/C(C)=C/CC/C(C)=C/CC/C(C)=C/CC/C(C)=C/CC/C(C)=C/CC/C(C)=C/CC1=C(C)C(=O)C2=C(C=CC=C2)C1=O
- glycolate (MNXM222; chebi:29805), C2H3O3, charge -1, SMILES O=C([O-])CO

The same reaction in each source database:
- ModelSEED rxn08656 (Glycolate oxidase; GLYCTO3): Glycolate + Menaquinone 8 = Glyoxalate + Menaquinol 8
- VMH GLYCTO3: Menaquinone 8 + glycolate => glyoxylate + Menaquinol 8
